Candidate Homo sapiens genes, from OCR of the figure and alias matching: LRP6, LRP5, EGFR, APC, U2AF2, SP1, CTNNB1, NLK, AKR1B10, CIP2A, SMAD2

Caption: The signaling pathways involved in LINC00665. In human cancers, LINC00665 is involved in the regulation of the Wnt/β-catenin signaling pathway, TGF-β signaling pathway, NF-κB signaling pathway, PI3K/AKT signaling pathway, and MAPK signaling pathway. *: In triple-negative breast cancer, the micropeptide CIP2A-BP encoded by LINC00665 can inhibit the PI3K/AKT signaling pathway, thereby inhibiting the migration and invasion of tumor cells. ↑, Promotion; ↓, Inhibition.
Paper: LINC00665: An Emerging Biomarker for Cancer Diagnostics and Therapeutics. Chenming Zhong, et al. Cells. 2022 May;11(9):1540. PMC9102468, F1
Pathway figure: LINC00665: An Emerging Biomarker for Cancer Diagnostics and Therapeutics
